RIT1 (Homo sapiens): relations recorded in NCI Pathway Interaction Database
The pairs below are inferred automatically from reactions and complexes. Any citations are for those, not for the pair itself.

RIT1 controls phosphorylation of BRAF [PMID 1386920, 9560161, 11278445, 12917261, 15632082, 16157584].